GRM6
Organism: Homo sapiens
Protein name: Metabotropic glutamate receptor 6

Ligands in cell-cell communication lists:
1. L-Glutamic acid: listed by MEBOCOST, MetaLinksDB; metabolite receptor; metabolite activation; metabolite binding; score 953
2. AGT (Angiotensinogen): listed by NicheNet v1; predicted
3. APLN (Apelin): listed by NicheNet v1; predicted
4. C5 (Complement C5): listed by NicheNet v1; predicted
5. CCL19 (C-C motif chemokine 19): listed by NicheNet v1; predicted
6. CCL20 (C-C motif chemokine 20): listed by NicheNet v1; predicted
7. CCL21 (C-C motif chemokine 21): listed by NicheNet v1; predicted
8. CCL25 (C-C motif chemokine 25): listed by NicheNet v1; predicted
9. CCL27 (C-C motif chemokine 27): listed by NicheNet v1; predicted
10. CCL28 (C-C motif chemokine 28): listed by NicheNet v1; predicted
11. CCL5 (C-C motif chemokine 5): listed by NicheNet v1; predicted
12. CORT (Cortistatin): listed by NicheNet v1; predicted
13. CXCL10 (C-X-C motif chemokine 10): listed by NicheNet v1; predicted
14. CXCL11 (C-X-C motif chemokine 11): listed by NicheNet v1; predicted
15. CXCL12 (Stromal cell-derived factor 1): listed by NicheNet v1; predicted
16. CXCL13 (C-X-C motif chemokine 13): listed by NicheNet v1; predicted
17. CXCL16 (C-X-C motif chemokine 16): listed by NicheNet v1; predicted
18. CXCL2 (C-X-C motif chemokine 2): listed by NicheNet v1; predicted
19. CXCL3 (C-X-C motif chemokine 3): listed by NicheNet v1; predicted
20. CXCL5 (C-X-C motif chemokine 5): listed by NicheNet v1; predicted
21. CXCL6 (C-X-C motif chemokine 6): listed by NicheNet v1; predicted
22. CXCL9 (C-X-C motif chemokine 9): listed by NicheNet v1; predicted
23. FCTD: listed by Pavlicev 2017
24. GAL (Galanin peptides): listed by NicheNet v1; predicted
25. GLS (Glutaminase kidney isoform, mitochondrial): listed by Pavlicev 2017
26. GLS+SLC17A6: listed by OmniPath ligrecextra; PMID 24155668, 14612154
27. GLS+SLC17A7: listed by OmniPath ligrecextra; PMID 24155668, 14612154
28. GLS+SLC17A8: listed by OmniPath ligrecextra; PMID 24155668, 14612154
29. GLS+SLC1A1: listed by OmniPath ligrecextra; PMID 24155668, 14612154
30. GLS+SLC1A2: listed by OmniPath ligrecextra; PMID 24155668, 14612154
31. GLS+SLC1A3: listed by OmniPath ligrecextra; PMID 24155668, 14612154
32. GLS+SLC1A6: listed by OmniPath ligrecextra; PMID 24155668, 14612154
33. GLS+SLC1A7: listed by OmniPath ligrecextra; PMID 24155668, 14612154
34. GLS2 (Glutaminase liver isoform, mitochondrial): listed by Pavlicev 2017
35. GLS2+SLC17A6: listed by OmniPath ligrecextra; PMID 24155668, 14612154
36. GLS2+SLC17A7: listed by OmniPath ligrecextra; PMID 24155668, 14612154
37. GLS2+SLC17A8: listed by OmniPath ligrecextra; PMID 24155668, 14612154
38. GLS2+SLC1A1: listed by OmniPath ligrecextra; PMID 24155668, 14612154
39. GLS2+SLC1A2: listed by OmniPath ligrecextra; PMID 24155668, 14612154
40. GLS2+SLC1A3: listed by OmniPath ligrecextra; PMID 24155668, 14612154
41. GLS2+SLC1A6: listed by OmniPath ligrecextra; PMID 24155668, 14612154
42. GLS2+SLC1A7: listed by OmniPath ligrecextra; PMID 24155668, 14612154
43. GLUD1 (Glutamate dehydrogenase 1, mitochondrial): listed by Pavlicev 2017
44. GLUD2 (Glutamate dehydrogenase 2, mitochondrial): listed by Pavlicev 2017
45. Glu (made or released through GLS+SLC17A6+SLC17A7+SLC17A8): listed by NeuronChatDB; Neurotransmitter
46. Glutamate (made or released through SLC17A6+GLS): listed by CellPhoneDB v5; Signaling by Glutamate; ligand-receptor
47. Glutamate (made or released through SLC17A6+GLS2): listed by CellPhoneDB v5; Signaling by Glutamate; ligand-receptor
48. Glutamate (made or released through SLC17A7+GLS): listed by CellPhoneDB v5; Signaling by Glutamate; ligand-receptor
49. Glutamate (made or released through SLC17A7+GLS2): listed by CellPhoneDB v5; Signaling by Glutamate; ligand-receptor
50. Glutamate (made or released through SLC17A8+GLS): listed by CellPhoneDB v5; Signaling by Glutamate; ligand-receptor
51. Glutamate (made or released through SLC17A8+GLS2): listed by CellPhoneDB v5; Signaling by Glutamate; ligand-receptor
52. Glutamate (made or released through SLC1A1+GLS): listed by CellPhoneDB v5; Signaling by Glutamate; ligand-receptor
53. Glutamate (made or released through SLC1A1+GLS2): listed by CellPhoneDB v5; Signaling by Glutamate; ligand-receptor
54. Glutamate (made or released through SLC1A2+GLS): listed by CellPhoneDB v5; Signaling by Glutamate; ligand-receptor
55. Glutamate (made or released through SLC1A2+GLS2): listed by CellPhoneDB v5; Signaling by Glutamate; ligand-receptor
56. Glutamate (made or released through SLC1A3+GLS): listed by CellPhoneDB v5; Signaling by Glutamate; ligand-receptor
57. Glutamate (made or released through SLC1A3+GLS2): listed by CellPhoneDB v5; Signaling by Glutamate; ligand-receptor
58. Glutamate (made or released through SLC1A6+GLS): listed by CellPhoneDB v5; Signaling by Glutamate; ligand-receptor
59. Glutamate (made or released through SLC1A6+GLS2): listed by CellPhoneDB v5; Signaling by Glutamate; ligand-receptor
60. Glutamate (made or released through SLC1A7+GLS): listed by CellPhoneDB v5; Signaling by Glutamate; ligand-receptor
61. Glutamate (made or released through SLC1A7+GLS2): listed by CellPhoneDB v5; Signaling by Glutamate; ligand-receptor
62. INSL5 (Insulin-like peptide INSL5): listed by NicheNet v1; predicted
63. L-Aspartic acid: listed by MetaLinksDB; metabolite activation; score 818
64. L-trans-alpha-Amino-2-carboxycyclopropaneacetic acid: listed by MetaLinksDB; metabolite binding; score 829; score 887
65. NPY (Pro-neuropeptide Y): listed by NicheNet v1; predicted
66. PDYN (Proenkephalin-B): listed by NicheNet v1; predicted
67. PENK (Proenkephalin-A): listed by NicheNet v1; predicted
68. PF4 (Platelet factor 4): listed by NicheNet v1; predicted
69. PMCH (Pro-MCH): listed by NicheNet v1; predicted
70. PNOC (Prepronociceptin): listed by NicheNet v1; predicted
71. POMC (Pro-opiomelanocortin): listed by NicheNet v1; predicted
72. PPBP (Platelet basic protein): listed by NicheNet v1; predicted
73. PPY (Pancreatic polypeptide prohormone): listed by NicheNet v1; predicted
74. PYY (Peptide YY): listed by NicheNet v1; predicted
75. Phosphoserine: listed by MEBOCOST; metabolite receptor
76. RLN3 (Relaxin-3): listed by NicheNet v1; predicted
77. SAA1 (Serum amyloid A-1 protein): listed by NicheNet v1; predicted
78. SLC17A6+GLS: listed by CellChatDB v2; Glutamate signalling; non-protein signaling; PMID 24155668, 14612154
79. SLC17A6+GLS2: listed by CellChatDB v2; Glutamate signalling; non-protein signaling; PMID 24155668, 14612154
80. SLC17A7+GLS: listed by CellChatDB v2; Glutamate signalling; non-protein signaling; PMID 24155668, 14612154
81. SLC17A7+GLS2: listed by CellChatDB v2; Glutamate signalling; non-protein signaling; PMID 24155668, 14612154
82. SLC17A8+GLS: listed by CellChatDB v2; Glutamate signalling; non-protein signaling; PMID 24155668, 14612154
83. SLC17A8+GLS2: listed by CellChatDB v2; Glutamate signalling; non-protein signaling; PMID 24155668, 14612154
84. SLC1A1+GLS: listed by CellChatDB v2; Glutamate signalling; non-protein signaling; PMID 24155668, 14612154
85. SLC1A1+GLS2: listed by CellChatDB v2; Glutamate signalling; non-protein signaling; PMID 24155668, 14612154
86. SLC1A2+GLS: listed by CellChatDB v2; Glutamate signalling; non-protein signaling; PMID 24155668, 14612154
87. SLC1A2+GLS2: listed by CellChatDB v2; Glutamate signalling; non-protein signaling; PMID 24155668, 14612154
88. SLC1A3+GLS: listed by CellChatDB v2; Glutamate signalling; non-protein signaling; PMID 24155668, 14612154
89. SLC1A3+GLS2: listed by CellChatDB v2; Glutamate signalling; non-protein signaling; PMID 24155668, 14612154
90. SLC1A6+GLS: listed by CellChatDB v2; Glutamate signalling; non-protein signaling; PMID 24155668, 14612154
91. SLC1A6+GLS2: listed by CellChatDB v2; Glutamate signalling; non-protein signaling; PMID 24155668, 14612154
92. SLC1A7+GLS: listed by CellChatDB v2; Glutamate signalling; non-protein signaling; PMID 24155668, 14612154
93. SLC1A7+GLS2: listed by CellChatDB v2; Glutamate signalling; non-protein signaling; PMID 24155668, 14612154
94. SST (Somatostatin): listed by NicheNet v1; predicted